TBPS
Type: synthetic organic

Targets:
GABAA receptor α1 subunit [GABRA1] (channel blocker, non-selective; human)
GABAA receptor α2 subunit [GABRA2] (channel blocker, non-selective; human)
GABAA receptor α3 subunit [GABRA3] (channel blocker, non-selective; human)
GABAA receptor α4 subunit [GABRA4] (channel blocker, non-selective; human)
GABAA receptor α5 subunit [GABRA5] (channel blocker, non-selective; human)
GABAA receptor α6 subunit [GABRA6] (channel blocker, non-selective; human)
GABAA receptor β1 subunit [GABRB1] (channel blocker, non-selective; human)
GABAA receptor β2 subunit [GABRB2] (channel blocker, non-selective; human)
GABAA receptor β3 subunit [GABRB3] (channel blocker, non-selective; human)
GABAA receptor δ subunit [GABRD] (channel blocker, non-selective; human)
GABAA receptor ε subunit [GABRE] (channel blocker, non-selective; human)
GABAA receptor γ1 subunit [GABRG1] (channel blocker, non-selective; human)
GABAA receptor γ2 subunit [GABRG2] (channel blocker, non-selective; human)
GABAA receptor γ3 subunit [GABRG3] (channel blocker, non-selective; human)
GABAA receptor π subunit [GABRP] (channel blocker, non-selective; human)
GABAA receptor ρ1 subunit [GABRR1] (channel blocker, non-selective; human)
GABAA receptor ρ2 subunit [GABRR2] (channel blocker, non-selective; human)
GABAA receptor ρ3 subunit [GABRR3] (channel blocker, non-selective; human)
GABAA receptor θ subunit [GABRQ] (channel blocker, non-selective; human)